Regulator of cell morphogenesis and NO signaling (ytfE, b4209, UniProt P69506); also called RCMNS

Organism: Escherichia coli K-12 MG1655
Location: Cytoplasm
General function: Involved in response to stress
Specific function: Involved in anaerobic NO protection

Reactions:
[3Fe-4S] damaged iron-sulfur cluster + Iron => [4Fe-4S] iron-sulfur cluster

Metabolites:
Iron

References:
PMID 9278503, PMID 7610040, PMID 16738553, PMID 15546870